Organism: Acidiphilium cryptum (strain JF-5)

Sub-pathway: (R)-lactate from methylglyoxal
Step 2 of 2: Hydroxyacylglutathione hydrolase, gene gloB (Acry_1778), UniProt A5FZE9, EC 3.1.2.6
  an S-(2-hydroxyacyl)glutathione + H2O = a 2-hydroxy carboxylate + glutathione + H(+) [RHEA:21864]
  Cofactors: Zn(2+)
  Function: Thiolesterase that catalyzes the hydrolysis of S-D-lactoyl-glutathione to form glutathione and D-lactic acid.
  Evidence for the pathway: by sequence model

Pathway: methylglyoxal degradation (secondary metabolite metabolism) in Acidiphilium cryptum (strain JF-5).
